Complex: ITGA2B-ITGB3-CD47-FAK complex
Species: Homo sapiens
Database: CORUM
Description: Activation of platelets with the agonist peptide 4N1K results in the association of FAK with the IAP-alpha-IIb-beta3 complex.
Functions: protein binding; cell adhesion
Drugs: Lorlatinib, a tyrosine kinase inhibitor and ROS1 inhibitor, impacts focal adhesion signaling (PMID: 37848034).
Cell line: blood cell
Purification: affinity chromatography technology; coimmunoprecipitation
Reference: PMID 9169439

Subunits (4):
- ITGB3 (integrin subunit beta 3): Integrin beta-3
- PTK2 (protein tyrosine kinase 2): Focal adhesion kinase 1
- ITGA2B (integrin subunit alpha 2b): Integrin alpha-IIb
- CD47 (CD47 molecule): Leukocyte surface antigen CD47
